MFS transporter, DHA1 family, solute carrier family 18 (vesicular acetylcholine transporter), member A3
KEGG ortholog K14636
Symbol: SLC18A3, VACHT

Pathways
- Neuroactive ligand signaling (map04082)
- Synaptic vesicle cycle (map04721)
- Cholinergic synapse (map04725)

Diseases
- Congenital myasthenic syndrome (H00770)

Functional classification
- KEGG Orthology (KO) > Brite Hierarchies > Protein families: signaling and cellular processes > Transporters
- Transporters > Solute carrier family (SLC) > SLC18: Vesicular amine transporter
- Transporters > Major facilitator superfamily (MFS) > Drug transporters > Drug:H+ antiporter-1 (12 spanner) (DHA1) family

Genes in model organisms
- Homo sapiens (human): SLC18A3
- Mus musculus (house mouse): Slc18a3
- Drosophila melanogaster (fruit fly): VAChT
- Caenorhabditis elegans (nematode): unc-17
- Rattus norvegicus (rat): Slc18a3
- Danio rerio (zebrafish): slc18a3b, slc18a3a

Cross-references
- GO: 0005277
- TC: 2.A.1.2.28

References
- Eiden LE et al. The vesicular amine transporter family (SLC18): amine/proton antiporters required for vesicular accumulation and regulated exocytotic secretion of monoamines and acetylcholine. Pflugers Arch 447:636-40 (2004) doi:10.1007/s00424-003-1100-5
